# CD53
Organism: Homo sapiens
Protein name: Leukocyte surface antigen CD53

Receptors in cell-cell communication lists:
- CD37 (Leukocyte antigen CD37): listed by Cellinker (via LIANA)